# Nesolicaftor (USAN)
KEGG drug D11682

Properties
* Formula: C18H18N4O4
* Exact mass: 354.1328
* Mol weight: 354.36

Efficacy
* CFTR modulator

Targets
* CFTR (ABCC7)

Classification
* Target-based classification of drugs > Transporters > ABC transporters > ABCC subfamily > CFTR (ABCC7)

Comment
* Treatment of cystic fibrosis

Cross-references
* CAS: 1953130-87-4
* PubChem: 405226548
